Mir1981 (MGI:MGI:3837225)
GO-CAM causal activity model. Organism: Mus musculus.

Other statements:
- Mir1981 (part of RISC complex) [PMID 23185045]